Pathway figure: Key mutational and therapeutic targets in melanoma
Paper: Targeting the RAS pathway in melanoma. Zhenyu Ji, et al. Trends Mol Med. ;18(1):27-35. PMC3759017, F1
Candidate Homo sapiens genes, from OCR of the figure and alias matching: KIT, ME1, NRAS, GNAQ, PTEN, AKT3, BRAF, MITF

Caption: Key mutational and therapeutic targets in melanoma. The RAS signaling network is rife with cancer-associated mutations. BRAF is the most commonly activated oncogene in cutaneous melanomas (cut mels), followed by NRAS. Upstream of RAS, the c-KIT receptor tyrosine kinase (RTK) is amplified or activated in a substantial fraction of acral and mucosal melanomas. It thus seems that the RTK–NRAS–BRAF–MEK–ERK cascade represents a central axis (highlighted in green) that is activated in nearly all melanomas. Parallel to this axis is the PI3-K pathway, which is also activated in melanomas either through loss of PTEN or activation of AKT3. In addition, it has recently been shown that GNAQ and GNA11, which are transducers of the endothelin receptor signal (ETR), are mutated in ocular melanomas. These heightened signaling events lead to both increased transcription of survival genes (such as MITF) and enhanced pro-survival factors in mitochondria through the regulation of BCL2 family proteins (red, pro-apoptotic; green, pro-survival). MITF, which is a master regulator of melanocyte survival, is also amplified in melanomas and a target of the EWS-ATF1 fusion protein described in clear cell sarcomas (so-called melanoma of the soft parts). Drugs known to inhibit the central axis and with a potential therapeutic impact on melanoma are listed in the purple boxes.
